ATP5MC2 (Homo sapiens): relations recorded in PathBank
The pairs below are inferred automatically from reactions and complexes. Any citations are for those, not for the pair itself.

ATP5MC2 catalyses a step that follows the step catalysed by GALK1; GCK.
ATP5MC2 catalyses a step that precedes the step catalysed by ACLY; GALK1; GCK; MAT2A; MAT2B; QARS1.